Organism: Homo sapiens
Category: Disease

## Proteins
5'-nucleotidase (NT5E, P21589)

## Compounds and other labels in the diagram
1-Methylhistidine; Organic halide; tRNA(Ala)

Pathway: CRA (PW123960)